Brimonidine Tartrate
Homo sapiens, Comparative Toxicogenomics Database, MeSH D000068438

Interactions in context:
- Brimonidine Tartrate inhibits the reaction [Norepinephrine binds to and results in increased activity of ADRA2A protein] (PMID 10742289)
- Brimonidine Tartrate promotes the reaction [Phenylephrine binds to and results in increased activity of ADRA2A protein] (PMID 10742289)
- Phenylephrine promotes the reaction [Brimonidine Tartrate binds to and results in increased activity of ADRA2A protein] (PMID 10742289)
- Prazosin inhibits the reaction [Phenylephrine promotes the reaction [Brimonidine Tartrate binds to and results in increased activity of ADRA2A protein]] (PMID 10742289)
- Yohimbine inhibits the reaction [Brimonidine Tartrate promotes the reaction [Phenylephrine binds to and results in increased activity of ADRA2A protein]] (PMID 10742289)
- Brimonidine Tartrate inhibits the reaction [SLC22A2 protein results in increased uptake of 4-(4-dimethylaminostyryl)-1-methylpyridinium] (PMID 21599003)

Effects on cell and tissue processes:
- Brimonidine Tartrate inhibits the reaction [ADA results in increased lipid catabolic process], in Adipocytes (PMID 7910434)
- Brimonidine Tartrate results in decreased regulation of blood pressure, in Cardiovascular System (PMID 11901288)
- Brimonidine Tartrate results in decreased regulation of heart rate, in Cardiovascular System (PMID 11901288)
